Galactose metabolism in Treponema pallidum (strain DSM 117211 / Nichols)

Class: Carbohydrate metabolism

Member: Putative galactokinase, gene galK (TP_0418), UniProt O83433, EC 2.7.1.6
  alpha-D-galactose + ATP = alpha-D-galactose 1-phosphate + ADP + H(+) [RHEA:13553]
  Location: Cytoplasm
  Function: Catalyzes the transfer of the gamma-phosphate of ATP to D-galactose to form alpha-D-galactose-1-phosphate (Gal-1-P).
